EC 3.1.26.5: ribonuclease P (BRENDA) (part 16 of 16)
Reaction: endonucleolytic cleavage of RNA, removing 5'-extranucleotides from tRNA precursor

Names used (continued):
- RNase P (human mitochondrial RNase P does not require a trans-acting RNA component for catalysis, the enzyme is composed of a tRNA methyltransferase, a short-chain dehydrogenase/reductase-family member, and a protein of hitherto unknown functional and evolutionary origin, possibly representing the enzyme's metallonuclease moiety); Homo sapiens [Holzmann 2008]
- RNase P (the RNase P holoenzyme is composed of RNase P RNA and a variable number of P protein subunits); Bacillus subtilis [Berchanski 2008]
- RNase P (the bacterial RNase P comprises an RNA subunit and a small protein subunit); Escherichia coli [Suwa 2009]
- RNase P (the catalytic RNA subunit RPR of ribonuclease P is associated with four protein subunits homologous to four eukaryotic nuclear RNase P proteins: RPP21, RPP29, RPP30, and POP5); Pyrococcus furiosus [Amero 2008]
- RNase P (the catalytic RNA subunit of RNase P is a trans-acting ribozyme that cleaves various RNA substrates in vitro generating 5'-phosphates and 3'-hydroxyls as cleavage products); Homo sapiens [Kirsebom 2009]
- RNase P (the holoenzyme consists of two RNase P RNA and two protein subunits); Bacillus subtilis [Kirsebom 2009]
- RNase P (the human mitochondrial RNase P is an entirely protein-based enzyme); Homo sapiens [Walker 2008]
- RNase P (yeast RNase P has a RNA component and nine protein components: Pop1, Pop3, Pop4, Pop5, Pop6, Pop7, Pop8, Rpp1, and Rpr2, all these proteins are essential for the activity of the enzyme in vivo); Saccharomyces cerevisiae [Esakova 2008]
- RNase P (yeast RNase P holoenzyme comprises one RNA subunit and nine protein subunits); Saccharomyces cerevisiae [Hsieh 2009a]
- RNase P holoenzyme; Bacillus subtilis [Niranjanakumari 2007]
- RNase P protein; Escherichia coli, Ostreococcus tauri [McClain 2010a, Lai 2011]
- RNase P ribozyme; Bacillus subtilis, Escherichia coli [Ando 2003]
- RNase P RNA; Escherichia coli, Geobacillus stearothermophilus, Thermotoga maritima, Bacillus subtilis, Pyrococcus horikoshii [Christian 2002a, McClain 2010a, Cuzic-Feltens 2009, Hara 2011]
- RNase P/MRP; Homo sapiens [Hands-Taylor 2010]
- RNase P/MRP protein; Saccharomyces cerevisiae, Triticum aestivum, Arabidopsis thaliana [Perederina 2010, Krehan 2012]
- RNases P; Saccharomyces cerevisiae [Xiao 2006]
- RNP; Bacillus subtilis [Berchanski 2008]
- RnpA; Thermotoga maritima [Madrigal-Carrillo 2019]
- Rpm2p; Saccharomyces cerevisiae [Stribinskis 2007]
- RPP; Ostreococcus tauri [Lai 2011]
- RPP14; Homo sapiens, Saccharomyces cerevisiae [Lai 2010a]
- Rpp20; Homo sapiens, Saccharomyces cerevisiae [Lai 2010a, Hands-Taylor 2010]
- Rpp21; Pyrococcus horikoshii, Escherichia coli, Pyrococcus horikoshii OT3, Homo sapiens, Saccharomyces cerevisiae, Methanothermobacter thermautotrophicus, Pyrococcus furiosus, Methanocaldococcus jannaschii [Honda 2010, Kosaka 2010, Lai 2010a, Xu 2009]
- Rpp25; Homo sapiens, Saccharomyces cerevisiae [Lai 2010a, Hands-Taylor 2010]
- Rpp29; Pyrococcus horikoshii, Escherichia coli, Pyrococcus horikoshii OT3, Homo sapiens, Saccharomyces cerevisiae, Methanothermobacter thermautotrophicus, Pyrococcus furiosus, Methanocaldococcus jannaschii [Honda 2010, Kosaka 2010, Lai 2010a, Xu 2009]
- Rpp30; Pyrococcus horikoshii, Escherichia coli, Pyrococcus horikoshii OT3, Homo sapiens, Saccharomyces cerevisiae, Methanothermobacter thermautotrophicus [Honda 2010, Kosaka 2010, Lai 2010a]
- Rpp38; Pyrococcus horikoshii, Escherichia coli, Pyrococcus horikoshii OT3, Homo sapiens, Saccharomyces cerevisiae [Honda 2010, Kosaka 2010, Lai 2010a]
- RPP40; Homo sapiens [Lai 2010a]
- RPR; Pyrococcus furiosus [Lai 2014]
- RPR1; [Candida] glabrata, Saccharomyces cerevisiae [Kachouri 2005, Xiao 2005]
- transfer RNA 5' maturation enzyme; Spinacia oleracea [Thomas 2000a]
- transfer RNA processing enzyme; Bacillus subtilis, Escherichia coli [Ando 2003]
- tRNA processing enzyme; Escherichia coli, Homo sapiens [Christian 2002a, Guerrier-Takada 2002, Zahler 2003]
- tRNA-processing endonuclease; Bacillus subtilis, Escherichia coli [Harris 2003]
- tRNA-processing enzyme; Bacillus subtilis, Escherichia coli [Ando 2003]

Organism:
- Balamuthia mandrillaris [Kiderlen 2008]
- fragment [Kiderlen 2008]

References:
[Ando 2003] Ando, T.; Tanaka, T.; Kikuchi, Y. Comparative analyses of hairpin substrate recognition by Escherichia coli and Bacillus subtilis ribonuclease P ribozymes (2003), Biosci. Biotechnol. Biochem., 67, 1825-1827.
[Harris 2003] Harris, M.E.; Christian, E.L. Recent insights into the structure and function of the ribonucleoprotein enzyme ribonuclease P (2003), Curr. Opin. Struct. Biol., 13, 325-333.
[Christian 2002a] Christian, E.L.; Kaye, N.M.; Harris, M.E. Evidence for a polynuclear metal ion binding site in the catalytic domain of ribonuclease P RNA (2002), EMBO J., 21, 2253-2262.
[Thomas 2000a] Thomas, B.C.; Li, X.; Gegenheimer, P. Chloroplast ribonuclease P does not utilize the ribozyme-type pre-tRNA cleavage mechanism (2000), RNA, 6, 545-553.
[Guerrier-Takada 2002] Guerrier-Takada, C.; Eder, P.S.; Gopalan, V.; Altman, S. Purification and characterization of Rpp25, an RNA-binding protein subunit of human ribonuclease P (2002), RNA, 8, 290-295.
[Zahler 2003] Zahler, N.H.; Christian, E.L.; Harris, M.E. Recognition of the 5' leader of pre-tRNA substrates by the active site of ribonuclease P (2003), RNA, 9, 734-745.
[Kachouri 2005] Kachouri, R.; Stribinskis, V.; Zhu, Y.; Ramos, K.S.; Westhof, E.; Li, Y. A surprisingly large RNase P RNA in Candida glabrata (2005), RNA, 11, 1064-1072.
[Xiao 2005] Xiao, S.; Day-Storms, J.J.; Srisawat, C.; Fierke, C.A.; Engelke, D.R. Characterization of conserved sequence elements in eukaryotic RNase P RNA reveals roles in holoenzyme assembly and tRNA processing (2005), RNA, 11, 885-896.
[Stribinskis 2007] Stribinskis, V.; Ramos, K.S. Rpm2p, a protein subunit of mitochondrial RNase P, physically and genetically interacts with cytoplasmic processing bodies (2007), Nucleic Acids Res., 35, 1301-1311.
[Xiao 2006] Xiao, S.; Hsieh, J.; Nugent, R.L.; Coughlin, D.J.; Fierke, C.A.; Engelke, D.R. Functional characterization of the conserved amino acids in Pop1p, the largest common protein subunit of yeast RNases P and MRP (2006), RNA, 12, 1023-1037.
[Niranjanakumari 2007] Niranjanakumari, S.; Day-Storms, J.J.; Ahmed, M.; Hsieh, J.; Zahler, N.H.; Venters, R.A.; Fierke, C.A. Probing the architecture of the B. subtilis RNase P holoenzyme active site by cross-linking and affinity cleavage (2007), RNA, 13, 521-535.
[Amero 2008] Amero, C.D.; Boomershine, W.P.; Xu, Y.; Foster, M. Solution structure of Pyrococcus furiosus RPP21, a component of the archaeal RNase P holoenzyme, and interactions with its RPP29 protein partner (2008), Biochemistry, 47, 11704-11710.
[Berchanski 2008] Berchanski, A.; Lapidot, A. Bacterial RNase P RNA is a drug target for aminoglycoside-arginine conjugates (2008), Bioconjug. Chem., 19, 1896-1906.
[Kiderlen 2008] Kiderlen, A.F.; Radam, E.; Lewin, A. Detection of Balamuthia mandrillaris DNA by real-time PCR targeting the RNase P gene (2008), BMC Microbiol., 8, 210.
[Walker 2008] Walker, S.C.; Engelke, D.R. A protein-only RNase P in human mitochondria (2008), Cell, 135, 412-414.
[Holzmann 2008] Holzmann, J.; Frank, P.; Loeffler, E.; Bennett, K.L.; Gerner, C.; Rossmanith, W. RNase P without RNA: identification and functional reconstitution of the human mitochondrial tRNA processing enzyme (2008), Cell, 135, 462-474.
[Kirsebom 2009] Kirsebom, L.A.; Trobro, S. RNase P RNA-mediated cleavage (2009), IUBMB Life, 61, 189-200.
[Suwa 2009] Suwa, S.; Nagai, Y.; Fujimoto, A.; Kikuchi, Y.; Tanaka, T. Analysis on substrate specificity of Escherichia coli ribonuclease P using shape variants of pre-tRNA: proposal of subsites model for substrate shape recognition (2009), J. Biochem., 145, 151-160.
[Esakova 2008] Esakova, O.; Perederina, A.; Quan, C.; Schmitt, M.E.; Krasilnikov, A.S. Footprinting analysis demonstrates extensive similarity between eukaryotic RNase P and RNase MRP holoenzymes (2008), RNA, 14, 1558-1567.
[Hsieh 2009a] Hsieh, J.; Walker, S.C.; Fierke, C.A.; Engelke, D.R. Pre-tRNA turnover catalyzed by the yeast nuclear RNase P holoenzyme is limited by product release (2009), RNA, 15, 224-234.
[Perederina 2010] Perederina, A.; Esakova, O.; Quan, C.; Khanova, E.; Krasilnikov, A.S. Crystallization and preliminary X-ray diffraction analysis of the P3 RNA domain of yeast ribonuclease MRP in a complex with RNase P/MRP protein components Pop6 and Pop7 (2010), Acta Crystallogr. Sect. F, 66, 76-80.
[Honda 2010] Honda, T.; Hara, T.; Nan, J.; Zhang, X.; Kimura, M. Archaeal homologs of human RNase P protein pairs Pop5 with Rpp30 and Rpp21 with Rpp29 work on distinct functional domains of the RNA subunit (2010), Biosci. Biotechnol. Biochem., 74, 266-273.
[Kosaka 2010] Kosaka, S.; Hada, K.; Nakashima, T.; Kimura, M. Structural changes in ribonuclease P RNA in the hyperthermophilic archaeon Pyrococcus horikoshii OT3 induced on interaction with proteins (2010), Biosci. Biotechnol. Biochem., 74, 394-396.
[Lai 2010a] Lai, L.B.; Vioque, A.; Kirsebom, L.A.; Gopalan, V. Unexpected diversity of RNase P, an ancient tRNA processing enzyme: challenges and prospects (2010), FEBS Lett., 584, 287-296.
[Xu 2009] Xu, Y.; Amero, C.D.; Pulukkunat, D.K.; Gopalan, V.; Foster, M.P. Solution structure of an archaeal RNase P binary protein complex: formation of the 30-kDa complex between Pyrococcus furiosus RPP21 and RPP29 is accompanied by coupled protein folding and highlights critical features for protein-protein and protein-RNA in (2009), J. Mol. Biol., 393, 1043-1055.
[McClain 2010a] McClain, W.H.; Lai, L.B.; Gopalan, V. Trials, travails and triumphs: an account of RNA catalysis in RNase P (2010), J. Mol. Biol., 397, 627-646.
[Cuzic-Feltens 2009] Cuzic-Feltens, S.; Weber, M.H.; Hartmann, R.K. Investigation of catalysis by bacterial RNase P via LNA and other modifications at the scissile phosphodiester (2009), Nucleic Acids Res., 37, 7638-7653.
[Hands-Taylor 2010] Hands-Taylor, K.L.; Martino, L.; Tata, R.; Babon, J.J.; Bui, T.T.; Drake, A.F.; Beavil, R.L.; Pruijn, G.J.; Brown, P.R.; Conte, M.R. Heterodimerization of the human RNase P/MRP subunits Rpp20 and Rpp25 is a prerequisite for interaction with the P3 arm of RNase MRP RNA (2010), Nucleic Acids Res., 38, 4052-4066.
[Hara 2011] Hara, T.; Terada, A.; Yamaguchi, H.; Nakashima, T.; Kakuta, Y.; Kimura, M. The contribution of peripheral stem-loops to the catalytic activity of archaeal RNase P RNA from Pyrococcus horikoshii OT3 (2011), Biosci. Biotechnol. Biochem., 75, 816-819.
[Lai 2011] Lai, L.B.; Bernal-Bayard, P.; Mohannath, G.; Lai, S.M.; Gopalan, V.; Vioque, A. A functional RNase P protein subunit of bacterial origin in some eukaryotes (2011), Mol. Genet. Genomics, 286, 359-369.
[Krehan 2012] Krehan, M.; Heubeck, C.; Menzel, N.; Seibel, P.; Schoen, A. RNase MRP RNA and RNase P activity in plants are associated with a Pop1p containing complex (2012), Nucleic Acids Res., 40, 7956-7966.
[Lai 2014] Lai, S.M.; Lai, L.B.; Foster, M.P.; Gopalan, V. The L7Ae protein binds to two kink-turns in the Pyrococcus furiosus RNase P RNA (2014), Nucleic Acids Res., 42, 13328-13338.
[Madrigal-Carrillo 2019] Madrigal-Carrillo, E.A.; Diaz-Tufinio, C.A.; Santamaria-Suarez, H.A.; Arciniega, M.; Torres-Larios, A. A screening platform to monitor RNA processing and protein-RNA interactions in ribonuclease P uncovers a small molecule inhibitor (2019), Nucleic Acids Res., 47, 6425-6438.